EC 1.1.1.248: salutaridine reductase (NADPH)

Class: Oxidoreductases (EC 1.-.-.-) > Acting on the CH-OH group of donors (EC 1.1.-.-) > With NAD(+) or NADP(+) as acceptor (EC 1.1.1.-)
Reaction catalysed:
- (7S)-salutaridinol + NADP(+) = salutaridine + NADPH + H(+)
Rhea reactions: (7S)-salutaridinol + NADP(+) = salutaridine + NADPH + H(+) (RHEA:10108)
Comments:
- Catalyzes the reversible reduction of salutaridine to salutaridinol, which is a direct precursor of morphinan alkaloids in the poppy plant.
Pathways recorded on its proteins:
- Alkaloid biosynthesis; morphine biosynthesis (1)

Swiss-Prot proteins (2 in 2 organisms):
- Papaver bracteatum (Great scarlet poppy): SALR (A4UHT7)
- Papaver somniferum (Opium poppy): SALR (Q071N0)
